Relations of Homo sapiens TUFT1 in Comparative Toxicogenomics Database, through Pathway Commons
Pathway Commons computed the links between genes from records about chemicals. Many just mean that two genes share a chemical or a treatment in the cited papers.

TUFT1 has its expression controlled by GPER1 [PMID 19153601]; TGFB1 [PMID 30165855].
TUFT1 is affected by 17beta-estradiol [PMID 19153601, 19484750, 22574217, 30165855]; 2,3,7,8-tetrachlorodibenzodioxine [PMID 20106945]; Enterolactone [PMID 19167446]; N(alpha)-methyl-L-tryptophan [PMID 31054353]; N-Nitrosopyrrolidine [PMID 32234424]; Silver [PMID 26014281, 28959546]; Zinc deficiency [PMID 18593933]; acrolein [PMID 32699268]; acrylamide [PMID 28959563, 32763439]; afimoxifene [PMID 19153601]; aflatoxin B1 [PMID 19770486, 20106945, 27153756, 30157460]; alpha-pinene [PMID 32699268]; antimony(0) [PMID 17547211]; aristolochic acid A [PMID 33212167]; belinostat [PMID 19606018]; benzo[a]pyrene [PMID 20106945, 21632981, 32234424]; bis(2-chloroethyl) sulfide [PMID 25102026]; bis(2-ethylhexyl) phthalate [PMID 31163220]; butanal [PMID 26079696]; cannabidiol [PMID 27918106]; carbamazepine [PMID 25979313]; chloropicrin [PMID 26352163]; cisplatin [PMID 27392435, 27594783]; cobalt dichloride [PMID 19376846, 20658530]; copper(II) sulfate [PMID 19549813].
TUFT1 is affected by coumestrol [PMID 19167446]; crocidolite asbestos [PMID 18687144]; cyclosporin A [PMID 20106945, 25562108]; dipotassium bis[mu-tartrato(4-)]diantimonate(2-) trihydrate [PMID 17547211]; doxorubicin [PMID 29803840]; isoflavones [PMID 16365062]; leflunomide [PMID 28988120]; melphalan [PMID 22363485]; methylarsonous acid [PMID 24625837]; methylmercury chloride [PMID 28001369]; naphthoquinone [PMID 23811387]; nickel dichloride [PMID 17547211]; ozone [PMID 32699268]; paracetamol [PMID 21420995, 22230336, 26690555, 29067470, 33387578]; perfluorooctanoic acid [PMID 36326898]; phenobarbital [PMID 19159669]; phenol [PMID 17547211]; potassium chromate [PMID 22714537]; quercetin [PMID 21632981]; resorcinol [PMID 22623647]; silicon dioxide [PMID 25895662]; sodium arsenite [PMID 29301061]; trichostatin A [PMID 28542535]; urethane [PMID 28818685]; valproic acid [PMID 21427059, 29154799].
TUFT1 is affected by volatile organic compound [PMID 32699268]; vorinostat [PMID 22083351].